BREAKFIELD_PREDICTED_ATH-MIR396B
Arabidopsis thaliana, PlantGSEA

Predicted targets of ath-miR396b according to Breakfield et al., Genome Research 2011.

Collection: other

Genes (31):
MIR396a, GRF7, GRF9, AT1G10120, AT3G44830, RAP2.12, RD21B, ACHT5, TPS10, AT1G46696, AT5G53220, MIR396b, GRF4, AT5G66660, AT1G23580, AT2G34530, AT4G12050, AT1G23600, GRF2, AT3G19400, ACI1, BIO1, GRF8, GRF3, LSU2,
AT1G05030, ASG4, GRF1, FLU, AT2G15630, RNEE/G
